Organism: Bacillus subtilis 168
Source: DBTBS 4.1
Positions: relative to the transcription start

Activated targets (4):
- yrkO, putative integral inner membrane protein: site CGTAAATCTTAACAATTTATGAAAGCTG at -114:-86, Ogura M, et al. (2008): GS FT RG; site TCGCCACAAATTTGTCACATTTTCTAAAAAAAATGATG at -82:-45, Ogura M, et al. (2008): GS FT RG; site CTTCATAAATTGTTAAGATTCGGT at -41:-18, Ogura M, et al. (2008): GS FT RG
- yrkN, putative N-acetyltransferase: site ACTATTTTTGTAACTTTTCGCAGGAAAAATTCGAGAATGATGACAAATCCCGCATACGACACTTAATACGGTAGTGAACAATAGTAAATTA at -300:-212, Ogura M, et al. (2008): GS FT RG
Operon ykcBC
  - ykcB, putative membrane glycosyl transferase: site GGAATGGCCTCGGCAAAAATATTGTCTTTGTTTATTAATAGTTTATTCATATTTGCTTGTTACACTATTTCAAAGTTAGACAAAAAGGAGTGAAAAATAA at -100:-1, Ogura M, et al. (2008): GS FT
  - ykcC, putative glycosyltransferase

Regulon: YrkP regulon
None
Regulator gene: two-component response regulator [YrkQ]
Factor type: OmpR response regulator family
Consensus sequence: [T/G]TCA[T/C]AAATT
